Reaction: a ubiquinone + 2 e(-) = a ubiquinol
Not balanced or not checked.

The same reaction in each source database:
- MetaCyc: a ubiquinone + 2 H+ + 2 E- => a ubiquinol
- ModelSEED: 2 H+ + 2 e- + Ubiquinones = Ubiquinols

Names: RXN0-5244.c

Source identifiers: MetaCyc RXN0-5244, ModelSEED rxn26153
MetaNetX MNXR151358
